Leaf guard cell, tissue not stated
Oryza sativa, GreenCells

Tissue: tissue not stated

Published markers (1):
- LOC_Os01g11250: -; PCMDB
